2'''-N-Acetyl-6'''-deamino-6'''-hydroxyneomycin C (cpd17708) in ModelSEED biochemistry

formula C25H51N5O15, charge 4; SMILES CC(=O)N[C@H]1[C@@H](O[C@H]2[C@@H](O)[C@H](O[C@@H]3[C@@H](O)[C@H]([NH3+])C[C@H]([NH3+])[C@H]3O[C@H]3O[C@H](C[NH3+])[C@@H](O)[C@H](O)[C@H]3[NH3+])O[C@@H]2CO)O[C@H](CO)[C@@H](O)[C@@H]1O; InChIKey UGNMCGGITJEYFO-KVQCZYKRSA-R

Synonyms: (1R,2R,3S,4R,6S)-4,6-diazaniumyl-2-{[3-O-(2-acetamido-2-deoxy-alpha-D-glucopyranosyl)-beta-D-ribofuranosyl]oxy}-3-hydroxycyclohexyl 2,6-diazaniumyl-2,6-dideoxy-alpha-D-glucopyranoside; 2'''-acetyl-6'''-deamino 6'''-hydroxyneomycin C(4+); 2'''-acetyl-6'''-deamino-6'''-hydroxyneomycin C; 2'''-acetyl-6'''-hydroxyneomycin C

KEGG C17587; MetaCyc CPD-14168; ChEBI 65030

Formed in:
- UDP-N-acetylglucosamine + Vistamycin <=> UDP + H+ + 2'''-N-Acetyl-6'''-deamino-6'''-hydroxyneomycin C (rxn15854, EC 2.4.1.-, 2.4.1.285)
- H2O [inside] + ATP [inside] + 2'''-N-Acetyl-6'''-deamino-6'''-hydroxyneomycin C [inside] => ADP [inside] + Phosphate [inside] + H+ [inside] + 2'''-N-Acetyl-6'''-deamino-6'''-hydroxyneomycin C [outside] (rxn18808, EC 3.6.3.44)
Consumed in:
- H2O + 2'''-N-Acetyl-6'''-deamino-6'''-hydroxyneomycin C => Acetate + H+ + 6'''-Deamino-6'''-hydroxyneomycin C (rxn15855, EC 3.5.1.-, 3.5.1.113)